EDA: pathway-derived functional interactions
Reactome functional interaction network. Organism: Homo sapiens.

- EDA is acted on by [expression control] LEF1.
- EDA is functionally linked, without direction, to [same complex, shared input] EDA2R, EDAR, EDARADD.